TARDBP: pathway-derived functional interactions
Reactome functional interaction network. Organism: Homo sapiens.

- TARDBP is acted on by [expression control] EP300.